A KEGG ortholog group

Functional classification:
  KEGG Orthology (KO) > Brite Hierarchies > Protein families: genetic information processing > Membrane trafficking
  Membrane trafficking > Exocytosis > Calcium ion-dependent exocytosis > Kinases and associated proteins

The ortholog described above: cyclin-dependent kinase 5 activator 2
KEGG ortholog K19929
Symbol: CDK5R2

Genes in model organisms:
  Homo sapiens (human): CDK5R2
  Mus musculus (house mouse): Cdk5r2
  Rattus norvegicus (rat): Cdk5r2
  Danio rerio (zebrafish): cdk5r2b, cdk5r2a

Cross-references:
  GO: 0016534

References:
  Asada A et al. Myristoylation of p39 and p35 is a determinant of cytoplasmic or nuclear localization of active cyclin-dependent kinase 5 complexes. J Neurochem 106:1325-36 (2008) doi:10.1111/j.1471-4159.2008.05500.x
